# GPR156
Organism: Homo sapiens

Complexes listed under this subunit:
1. GPR156 x2 [PDB; PDB:8ieb, PDB:8ieq, PDB:8yjp, PDB:8iep, PDB:8iei]